Coenzyme A biosynthesis in Geobacter sp. (strain M21)

Class: Cofactor biosynthesis

Sub-pathway: CoA from (R)-pantothenate
Step 1 of 5: Type III pantothenate kinase, gene coaX (GM21_1904), UniProt C6E791, EC 2.7.1.33
  (R)-pantothenate + ATP = (R)-4'-phosphopantothenate + ADP + H(+) [RHEA:16373]
  Cofactors: NH4(+), K(+)
  Location: Cytoplasm
  Evidence for the pathway: by sequence model
Step 4 of 5: Phosphopantetheine adenylyltransferase, gene coaD (GM21_2318), UniProt C6DZ58, EC 2.7.7.3
  (R)-4'-phosphopantetheine + ATP + H(+) = 3'-dephospho-CoA + diphosphate [RHEA:19801]
  Cofactors: Mg(2+)
  Location: Cytoplasm
  Function: Reversibly transfers an adenylyl group from ATP to 4'-phosphopantetheine, yielding dephospho-CoA (dPCoA) and pyrophosphate.
  Evidence for the pathway: by sequence model
